One subsystem of Casini2022 - genome scale metabolic model (iMTD22IC) of Methanothermobacter thermautotrophicus Delta H (BioModels MODEL2211290001), a genome-scale metabolic model of Methanothermobacter thermautotrophicus str. Delta H: 1 reaction and 2 genes.

1. FdhAB: Formate dehydrogenase for purine synthesis, EC 1.17.98.3
   CO2 + reduced coenzyme F420 (8-hydroxy-5-deazaflavin) => oxidized coenzyme F420 (8-hydroxy-5-deazaflavin) + formate + 2 Intracellular proton, H+_c  (cytosol)
   Genes: ISG35_05410 and ISG35_05415

Genes: ISG35_05410, ISG35_05415

Subsystem: Formate